Organism: Homo sapiens
Modification: phosphorylation

Substrates and sites (the sources may list a subunit or partner of the modifying enzyme):
AMPH: Ser272 [HPRD, PhosphoSite, phosphoELM]; Ser276 [HPRD, PhosphoSite, phosphoELM]; Ser285 [HPRD, PhosphoSite, phosphoELM]
CDK16: Ser169 [HPRD, PhosphoSite, phosphoELM]
[this protein]: Ser9 [HPRD, KEA, PhosphoSite, phosphoELM; PMID 17192257, 18212344, 18691976]; Ser137 [HPRD, KEA, PhosphoSite, phosphoELM; PMID 17192257, 18691976]; Ser146 [HPRD, KEA, PhosphoSite, phosphoELM; PMID 17192257, 18669648, 18691976]; Ser180 [HPRD, KEA, PhosphoSite, phosphoELM; PMID 17192257, 18669648, 18691976, 20068231]
CSNK2A1: Thr344 [HPRD, PhosphoSite, phosphoELM]; Thr360 [HPRD, PhosphoSite, phosphoELM]; Ser362 [HPRD, PhosphoSite, phosphoELM]; Ser370 [HPRD, PhosphoSite, phosphoELM]
CSNK2B: Ser209 [HPRD, PhosphoSite, phosphoELM]
DAB1: Ser491 [HPRD, PhosphoSite, phosphoELM]; Ser515 [HPRD, phosphoELM]
ESR1: Ser104 [HPRD, PhosphoSite, phosphoELM]; Ser106 [HPRD, PhosphoSite, phosphoELM]
FZR1: Ser151 [HPRD, PhosphoSite, phosphoELM]; Ser163 [HPRD, PhosphoSite, phosphoELM]
GRIN2A: Ser1232 [HPRD, phosphoELM]
KIF11: Thr926 [HPRD, PhosphoSite, phosphoELM]
LMNA: Thr19 [HPRD, PhosphoSite, phosphoELM]; Ser22 [HPRD, PhosphoSite, phosphoELM]
LMNB1: Ser23 [HPRD, PhosphoSite, phosphoELM]; Ser393 [HPRD, PhosphoSite, phosphoELM]
MAP2K1: Thr286 [HPRD, PhosphoSite, phosphoELM]
MAPT: Ser537 [HPRD, PhosphoSite, phosphoELM]; Thr540 [HPRD, PhosphoSite, phosphoELM]; Thr547 [HPRD, PhosphoSite, phosphoELM]; Thr552 [HPRD, PhosphoSite, phosphoELM]; Thr566 [HPRD, PhosphoSite, phosphoELM]; Ser570 [HPRD, PhosphoSite, phosphoELM]; Thr708 [HPRD, PhosphoSite, phosphoELM]; Ser731 [HPRD, PhosphoSite, phosphoELM]; Ser739 [HPRD, PhosphoSite, phosphoELM]
MIR9-1HG: Ser60 [phosphoELM]
MYOD1: Ser201 [phosphoELM]
NES: Thr315 [HPRD, PhosphoSite, phosphoELM]; Thr1299 [HPRD, phosphoELM]
PAK1: Thr212 [HPRD, PhosphoSite, phosphoELM]
PPP1CA: Thr331 [HPRD, PhosphoSite, phosphoELM]
PPP1R1B: Thr75 [HPRD, PhosphoSite, phosphoELM]
PSEN1: Thr354 [HPRD, PhosphoSite, phosphoELM]
PTPN1: Ser386 [HPRD, PhosphoSite, phosphoELM]
RAB4A: Ser204 [HPRD, PhosphoSite, phosphoELM]
RB1: Ser249 [HPRD, PhosphoSite, phosphoELM]; Thr252 [HPRD, PhosphoSite, phosphoELM]; Thr373 [HPRD, PhosphoSite, phosphoELM]; Ser807 [HPRD, PhosphoSite, phosphoELM]; Ser811 [HPRD, PhosphoSite, phosphoELM]
RBL2: Ser413 [HPRD, PhosphoSite, phosphoELM]; Thr417 [HPRD, PhosphoSite, phosphoELM]; Thr642 [HPRD, PhosphoSite, phosphoELM]; Ser662 [HPRD, PhosphoSite, phosphoELM]; Ser688 [HPRD, PhosphoSite, phosphoELM]; Thr694 [HPRD, PhosphoSite, phosphoELM]; Ser1044 [HPRD, PhosphoSite, phosphoELM]; Ser1068 [HPRD, PhosphoSite, phosphoELM]; Ser1080 [HPRD, PhosphoSite, phosphoELM]; Thr1097 [HPRD, PhosphoSite, phosphoELM]; Ser1112 [HPRD, PhosphoSite, phosphoELM]
SRC: Ser75 [HPRD, PhosphoSite, phosphoELM]
STMN1: Ser38 [HPRD, PhosphoSite, phosphoELM]
SYN1: Ser551 [HPRD, PhosphoSite, phosphoELM]
TP53: Ser33 [HPRD, PhosphoSite, phosphoELM]

Enzyme: CDK17
Protein name: Cyclin-dependent kinase 17